MNXR181883: aldehyde dehydrogenase [NAD(P)+]

Reaction: (8Z,11Z,14Z)-eicosatrienoate + NADPH = NADP(+) + dehydroabietadienal + H2O
Not balanced or not checked.
Compounds:
- (8Z,11Z,14Z)-eicosatrienoate (MNXM1370278; chebi:71589), C20H33O2, charge -1, SMILES CCCCC/C=C\C/C=C\C/C=C\CCCCCCC(=O)[O-]
- NADPH (MNXM738702; chebi:57783), C21H26N7O17P3, charge -4, SMILES NC(=O)C1=CN([C@@H]2O[C@H](COP(=O)([O-])OP(=O)([O-])OC[C@H]3O[C@@H](N4C=NC5=C4N=CN=C5N)[C@H](OP(=O)([O-])[O-])[C@@H]3O)[C@@H](O)[C@H]2O)C=CC1
- NADP(+) (MNXM5; chebi:58349), C21H25N7O17P3, charge -3, SMILES NC(=O)C1=CC=C[N+]([C@@H]2O[C@H](COP(=O)([O-])OP(=O)([O-])OC[C@H]3O[C@@H](N4C=NC5=C4N=CN=C5N)[C@H](OP(=O)([O-])[O-])[C@@H]3O)[C@@H](O)[C@H]2O)=C1
- dehydroabietadienal (MNXM734770; metacycM:CPD-8724), C20H28O, charge 0, SMILES CC(C)C1=CC=C2C(=C1)CCC1[C@](C)(C=O)CCC[C@]21C
- H2O (WATER; mnx:WATER), H2O, charge 0, SMILES [H]O[H]
EC numbers: 1.2.1.5 (aldehyde dehydrogenase [NAD(P)(+)])

The same reaction in each source database:
- ModelSEED rxn36572 (aldehyde dehydrogenase [NAD(P)+]; ALDEHYDE-DEHYDROGENASE-NADORNOP+-RXN.c.metaexp.CPD-8120_CPD-8724_NADP_NADPH; ALDH; aldehyde:NAD(P)+ oxidoreductase): H2O + NADP + 4 H+ + dehydroabietadienal = NADPH + 8,11,14-Icosatrienoate
